EC 5.5.1.4: inositol-3-phosphate synthase (BRENDA) (part 1 of 5)
Reaction: D-glucose 6-phosphate = 1D-myo-inositol 3-phosphate
Class: Isomerases > Intramolecular lyases > Intramolecular lyases (only sub-subclass identified to date)
Synonyms: 1D-myo-inositol 3-phosphate synthase, 1L-myo-Inositol-1-phosphate synthase, AtMIPS1, AtMIPS2-1, AtMIPS3, CaMIPS1, CaMIPS2, D-Glucose 6-phosphate cycloaldolase, D-Glucose 6-phosphate-1L-myoinositol 1-phosphate cyclase, D-Glucose 6-phosphate-1L-myoinositol 1-phosphate cycloaldolase, D-Glucose 6-phosphate-L-myo-inositol 1-phosphate cyclase, D-Glucose-6-phosphate,L-myo-inositol-1-phosphate cycloaldolase, D-myo-inositol-3-phosphate synthase, Glucocycloaldolase, Glucose 6-phosphate cyclase, Glucose-6-phosphate inositol monophosphate cycloaldolase, INO-1, INO-2, INO1, Ino1p, iNOS, Inositol 1-phosphate synthase, Inositol 1-phosphate synthetase, inositol 3-phosphate synthase, inositol phosphate synthase, inositol-1-phosphate synthase, inositol-3-phosphate synthase, INPS, INPS1, INS (3) P1 synthase, IP synthase, IPS, L-myo-inositol 1-phosphate synthase, L-myo-Inositol 1-phosphate synthetase, L-myo-Inositol-1-phosphate synthase, MI-1-P synthase, MIP synthase, MIPS, MIPS1, MIPS2, myo-inositol 1-phosphate synthase, myo-inositol phosphate synthase, myo-Inositol-1-P synthase, Myo-inositol-1-phosphate synthase, myo-inositol-3-phosphate synthase, OsMIPS1, OsMIPS1-1, OsMIPS1-2, OsMIPS1-3, OsMIPS2, PcINO1, PINO1 protein, RINO1 protein, SaINO1, sll1981, Synthase, myo-inositol 1-phosphate, TaMIPS1, TaMIPS2, tbINO, yMIP synthase, [Ins(3)P1] synthase
BRENDA pathways: lipid metabolism; myo-inositol biosynthesis
KEGG pathways: Biosynthesis of secondary metabolites; Inositol phosphate metabolism; Streptomycin biosynthesis
MetaCyc pathways: 1D-myo-inositol hexakisphosphate biosynthesis III (Spirodela polyrrhiza); 1D-myo-inositol hexakisphosphate biosynthesis IV (Dictyostelium); archaetidylinositol biosynthesis; di-myo-inositol phosphate biosynthesis; mycothiol biosynthesis; myo-inositol biosynthesis; phosphatidylinositol biosynthesis I (bacteria)

Protein in Oryza sativa: studied in [RayChaudhuri 1997, Kuwano 2009, Abid 2009, Ali 2013, Kusuda 2015]; RINO1 (O64437) [Majee 2004, Ghosh Dastidar 2006, Ray 2010, Khurana 2012]; RINO2 (Q8S5N2) [Basak 2017]
Natural substrates and products in Oryza sativa: D-glucose 6-phosphate -> 1D-myo-inositol 3-phosphate [Kusuda 2015, Basak 2017]; D-Glucose 6-phosphate -> L-myo-Inositol 1-phosphate [Basak 2017]
Substrates and products in Oryza sativa: D-Glucose 6-phosphate -> L-myo-Inositol 1-phosphate (absolute specificity for) [RayChaudhuri 1997]; D-glucose 6-phosphate -> 1D-myo-inositol 3-phosphate [Majee 2004, Ghosh Dastidar 2006]; D-Glucose 6-phosphate -> L-myo-Inositol 1-phosphate [Kuwano 2009, Abid 2009, Ray 2010]
Cofactors in Oryza sativa: NAD+ (Km: 0.14 mM for the native enzyme, Km: 0.188 mM, recombinant enzyme) [Majee 2004]; NAD+ (Km value of wild-type 0.188 mM, Km value of mutant bearing amino acids 174-210 of Porteresia coarctata enzyme 0.451 mM) [Ghosh Dastidar 2006]; NAD+ [Kuwano 2009, Abid 2009, Ray 2010]; NAD+ (required) [Kusuda 2015, Basak 2017]
Metals and ions in Oryza sativa: K+ (stimulation of chloroplastic and cytosolic enzyme up to 2.5 mM) [RayChaudhuri 1997]
Activators (+) in Oryza sativa: NH4+ (10-14 mM NH4Cl, 5fold stimulation. Other NH4+ salts are strong inhibitors) [RayChaudhuri 1997]
Inhibitors (-) in Oryza sativa: (NH4)2SO4 [RayChaudhuri 1997]; Cu2+ (CuCl2) [RayChaudhuri 1997]; D-fructose 6-phosphate [RayChaudhuri 1997]; D-galactose 6-phosphate [RayChaudhuri 1997]; FeCl2 [RayChaudhuri 1997]; glucitol 6-phosphate [RayChaudhuri 1997]; Inositol (4 mM) [RayChaudhuri 1997]; K+ (5 mM, 10-15% inhibition) [RayChaudhuri 1997]; Li+ (LiCl) [RayChaudhuri 1997]; mannitol (4 mM) [RayChaudhuri 1997]; NEM (0.5-2 mM) [RayChaudhuri 1997]; NH4HCO3 [RayChaudhuri 1997]; PbCl2 [RayChaudhuri 1997]; PCMB (0.5-2 mM) [RayChaudhuri 1997]; sorbitol (4 mM) [RayChaudhuri 1997]; Zn2+ (ZnCl2) [RayChaudhuri 1997]
KM in Oryza sativa: 0.08 mM for NAD+ (chloroplastic enzyme) [RayChaudhuri 1997]; 0.14 mM for NAD+ (cytosolic enzyme) [RayChaudhuri 1997]; 1.97 mM for glucose 6-phosphate (cytosolic enzyme) [RayChaudhuri 1997]; 2.14 mM for glucose 6-phosphate (chloroplastic enzyme) [RayChaudhuri 1997]; 1.97 mM for D-glucose 6-phosphate (native enzyme) [Majee 2004]; 3 mM for D-glucose 6-phosphate (recombinant enzyme) [Majee 2004]; 3 mM for D-glucose 6-phosphate (wild-type, 37°C) [Ghosh Dastidar 2006]; 3.19 mM for D-glucose 6-phosphate (mutant bearing amino acids 174-210 of Porteresia coarctata enzyme, 37°C) [Ghosh Dastidar 2006]
Function in Oryza sativa: physiological function (MIPS is a pivotal biosynthetic enzyme in the myo-inositol pathway, including the synthesis of phytic acid) [Abid 2009]; malfunction (seed-specific silencing of MIPS in transgenic rice plants leads to substantial reduction in levels of phytic acid along with an increase in phosphate content. Low phytate seeds have an undesirable diminution in levels of myo-inositol and ascorbate possibly leading to sensitiveness of seeds to abscisic acid during germination) [Ali 2013]; physiological function (expression of myo-inositol 3-phosphate synthase confers salt tolerance in rice) [Kusuda 2015]
Expression in Oryza sativa: up-regulated (isoenzyme OsMIPS1-1: expression is largely responsive to abiotic stress in the root tissue, its expression is induced by drought, NaCl, cold, ABA, BR and SA) [Khurana 2012]; up-regulated (isoenzyme OsMIPS2: expression is considerably high in the unfertilized flower and during panicle development) [Khurana 2012]
Localisation in Oryza sativa: chloroplast [RayChaudhuri 1997, Ray 2010]; cytosol [RayChaudhuri 1997, Majee 2004, Abid 2009, Ray 2010]
Source tissue in Oryza sativa: leaf [RayChaudhuri 1997, Abid 2009, Ray 2010, Kusuda 2015]; embryo (highly expressed in developing seed embryos and in the aleurone layer) [Kuwano 2009]; cotyledon [Abid 2009]; embryo [Abid 2009]; root [Abid 2009]; panicle (isoenzyme OsMIPS1-1) [Khurana 2012]; panicle (isoenzyme OsMIPS1-2) [Khurana 2012]; panicle (isoenzyme OsMIPS1-3: OsMIPS1-3 shows a more or less constitutive expression in different abiotic stresses in shoots, roots, panicle stages, and various developing seed stages) [Khurana 2012]; panicle (isoenzyme OsMIPS2: expression is flower-specific) [Khurana 2012]; root (isoenzyme OsMIPS1-1: expression is largely responsive to abiotic stress in the root tissue, its expression is induced by drought, NaCl, cold, abscisic acid, brassinosteroid and salicylic acid) [Khurana 2012]; root (isoenzyme OsMIPS1-2: low expression expression comparable to splice varian OsMIPS1) [Khurana 2012]; root (isoenzyme OsMIPS1-3: OsMIPS1-3 shows a more or less constitutive expression in different abiotic stresses in shoots, roots, panicle stages, and various developing seed stages) [Khurana 2012]; seed (isoenzyme OsMIPS1-1: expression during seed development comparable to splice variant OsMIPS1: Seed of 20 DAP stage has the highest expression followed by 10 and 30 DAP stages) [Khurana 2012]; seed (isoenzyme OsMIPS1-2: expression during seed development comparable to splice variant OsMIPS1: Seed of 20 DAP stage has the highest expression followed by 10 and 30 DAP stages) [Khurana 2012]; seed (isoenzyme OsMIPS1-3: OsMIPS1-3: expression during seed development comparable to splice variant OsMIPS1: Seed of 20 DAP stage has the highest expression followed by 10 and 30 DAP stages) [Khurana 2012]; seed (isoenzyme OsMIPS1: expression largely seed-specific: Seed of 20 DAP stage has the highest expression followed by 10 and 30 DAP stages) [Khurana 2012]; shoot (isoenzyme OsMIPS1-2: low expression expression comparable to splice varian OsMIPS1) [Khurana 2012]; shoot (isoenzyme OsMIPS1-3: OsMIPS1-3 shows a more or less constitutive expression in different abiotic stresses in shoots, roots, panicle stages, and various developing seed stages) [Khurana 2012]
Variants in Oryza sativa: a 37-amino acid stretch between W174 and S210 is the salt-tolerance determinant domain of Porteresia coarctata enzyme. Introduction of this stretch into Oryza sativa enzyme provides salt tolerance properties [Ghosh Dastidar 2006]; DELTAD342 (the mutant shows 75% of wild type activity) [Basak 2017]; DELTAD422 (the mutant shows 73% of wild type activity) [Basak 2017]; DELTAI386 (the mutant shows 79% of wild type activity) [Basak 2017]; DELTAK355/DELTAK359 (the mutant shows 7% of wild type activity) [Basak 2017]; DELTAK359 (the mutant shows 59% of wild type activity) [Basak 2017]; DELTAL346 (the mutant shows 90% of wild type activity) [Basak 2017]; DELTAV384 (the mutant shows 59% of wild type activity) [Basak 2017]; K355A/K359A (the mutant shows 14% of wild type activity) [Basak 2017]
Subunits in Oryza sativa: tetramer (4 * 59000, chloroplastic enzyme, SDS-PAGE) [RayChaudhuri 1997]; trimer (3 * 59000, cytosolic enzyme, SDS-PAGE) [RayChaudhuri 1997]; x * 60000, native and recombinant enzyme, SDS-PAGE [Majee 2004]
Molecular weight in Oryza sativa: 59000 Da (3 * 59000, cytosolic enzyme, SDS-PAGE) [RayChaudhuri 1997]; 59000 Da (4 * 59000, chloroplastic enzyme, SDS-PAGE) [RayChaudhuri 1997]; 179000 Da (cytosolic enzyme, gel filtration) [RayChaudhuri 1997]; 253000 Da (chloroplastic enzyme, gel filtration) [RayChaudhuri 1997]; 60000 Da (x * 60000, native and recombinant enzyme, SDS-PAGE) [Majee 2004]; 180000 Da (native and recombinant enzyme, gel filtration) [Majee 2004]; 60000 Da (SDS-PAGE) [Ray 2010]; 44150 Da (isoenzyme OsMIPS1-3: amino acid sequence) [Khurana 2012]; 50360 Da (isoenzyme OsMIPS1-2: amino acid sequence) [Khurana 2012]; 53730 Da (isoenzyme OsMIPS1-1: amino acid sequence) [Khurana 2012]; 56020 Da (isoenzyme OsMIPS2: amino acid sequence) [Khurana 2012]; 56260 Da (isoenzyme OsMIPS1: amino acid sequence) [Khurana 2012]
pH optimum in Oryza sativa: 7.6 (chloroplastic enzyme) [RayChaudhuri 1997]; 8.2 (cytosolic enzyme) [RayChaudhuri 1997]; 7.5 (recombinant enzyme) [Majee 2004]; 8.2 (native enzyme) [Majee 2004]; 7.5 (wild-type) [Ghosh Dastidar 2006]; 8-8.5 (mutant bearing amino acids 174-210 of Porteresia coarctata enzyme) [Ghosh Dastidar 2006]
Temperature optimum in Oryza sativa: 35-37 °C [RayChaudhuri 1997]; 35 °C (native enzyme) [Majee 2004]; 37 °C (recombinant enzyme) [Majee 2004]; 37 °C [Ghosh Dastidar 2006]
Cloning in Oryza sativa: expressed in Escherichia coli BL21(DE3) cells [Basak 2017]
Purification in Oryza sativa: Superose12 gel filtration and DEAE Sephace gel filtration [Ray 2010]; DEAE Sephacel column chromatography [Basak 2017]
Names used in Oryza sativa: RINO1 protein [Majee 2004, Kuwano 2009]; 1D-myo-inositol 3-phosphate synthase [Kuwano 2009]; [Ins(3)P1] synthase [Kuwano 2009]; MIPS [Abid 2009, Ray 2010, Ali 2013, Kusuda 2015]; myo-inositol phosphate synthase [Abid 2009]; INO-1 [Ray 2010]; L-myo-inositol 1-phosphate synthase [Ray 2010, Basak 2017]; OsMIPS1 [Khurana 2012]; OsMIPS1-1 [Khurana 2012]; OsMIPS1-2 [Khurana 2012]; OsMIPS1-3 [Khurana 2012]; OsMIPS2 [Khurana 2012]; INO1 [Kusuda 2015]; myo-inositol 3-phosphate synthase [Kusuda 2015]; D-myo-inositol-3-phosphate synthase [Basak 2017]; MIPS1 [Basak 2017]

Protein in Rattus norvegicus: studied in [Rasheed 1972, Barnett 1973a, Pittner 1974, Barnett 1973b, Naccarato 1974, Maeda 1980, Adhikari 1983, Eisenberg jr. 1987, Adhikari 1988, Majumder 1997, Pittner 1979]; Rattus norvegicus [Byun 1981]; Isyna1 (Q6AYK3) [Di Daniel 2006, Seelan 2009]
Reaction and mechanism in Rattus norvegicus: D-glucose 6-phosphate = 1D-myo-inositol 3-phosphate (reaction sequence: 1. Oxidation by NAD+ of C-5 of D-glucose 6-phosphate to give 5-oxo-D-glucose 6-phosphate, 2. aldol condensation between C-6 and C-1 of this molecule to give 1L-myo-inosose-2 1-phosphate, 3. reduction by the NADH first formed to give 1L-myo-inositol 1-phosphate. The NADH and oxidized intermediates are tightly bound) [Rasheed 1972]; D-glucose 6-phosphate = 1D-myo-inositol 3-phosphate (reaction sequence: 1. oxidation by NAD+ of C-5 of D-glucose 6-phosphate to give 5-oxo-D-glucose 6-phosphate, 2. aldol condensation between C-6 and C-1 of this molecule to give 1L-myoinosose-2 1-phosphate, 3. reduction by the NADH first formed to give 1L-myoinositol 1-phosphate. The NADH and oxidized intermediates are tightly bound) [Rasheed 1972]; D-glucose 6-phosphate = 1D-myo-inositol 3-phosphate (formation of 5-keto-D-glucose 6-phosphate as an enzyme-bound intermediate in the conversion of D-glucose 6-phosphate into 1L-myo-inositol 1-phosphate) [Barnett 1973a]; D-glucose 6-phosphate = 1D-myo-inositol 3-phosphate (pro-S specificity of the first step, the reversible oxidation of glucose 6-phosphate to 5-ketoglucose 6-phosphate and in the second oxidation-reduction step, the reduction of myo-inosose-2 1-phosphate to myo-inositol 1-phosphate) [Byun 1981]
Natural substrates and products in Rattus norvegicus: D-Glucose 6-phosphate -> ? (the enzyme catalyzes the first committed step in the production of all inositol containing compounds, including phospholipids) [Majumder 1997]
Substrates and products in Rattus norvegicus: D-Glucose 6-phosphate -> L-myo-Inositol 1-phosphate [Rasheed 1972, Barnett 1973a, Pittner 1974, Barnett 1973b, Naccarato 1974, Maeda 1980, Adhikari 1983, Eisenberg jr. 1987, Adhikari 1988, Majumder 1997, Byun 1981, Seelan 2009]; after removal of tightly bound NAD+ the enzyme catalyzes the reduction of 5-keto-D-glucitol 6-phosphate and 5-keto-D-glucose 6-phosphate by NADH to give glucitol 6-phosphate and glucose 6-phosphate respectively [Barnett 1973a]; D-Glucose 6-phosphate -> L-myo-Inositol 1-phosphate (ir) [Pittner 1979]
Cofactors in Rattus norvegicus: NAD+ (Km: 0.05 mM) [Rasheed 1972, Barnett 1973a]; NAD+ (the first partial reaction is the oxidation by NAD+ of C-5 of D-glucose 6-phosphate to give 5-oxo-D-glucose 6-phosphate) [Rasheed 1972]; NAD+ (tightly bound) [Barnett 1973a, Eisenberg jr. 1987]; NAD+ (required) [Maeda 1980]; NAD+ (cofactor) [Adhikari 1988]; NAD+ (the enzyme is specific for the pro-S-hydrogen at C-4 of NAD+) [Byun 1981]; NAD+ (the enzyme contains close to 2 mol NAD+ per mol of enzyme) [Pittner 1979]; NAD+ [Seelan 2009]
Metals and ions in Rattus norvegicus: K+ (14 mM, slight stimulation) [Naccarato 1974]; K+ (stimulates 2fold and with added K+, 2.5fold) [Maeda 1980]; Na+ (slight stimulation) [Maeda 1980]; K+ (5 mM KCl stimulates 25-35%) [Adhikari 1988]; Na+ [Adhikari 1988]
Activators (+) in Rattus norvegicus: NH4+ (14 mM, 40% stimulation) [Naccarato 1974]; NH4+ (stimulates) [Maeda 1980, Adhikari 1988]; NH4+ (between 2.5fold and 3fold stimulation in presence of 12 mM NH4Cl) [Adhikari 1988]
Inhibitors (-) in Rattus norvegicus: D-sorbitol 6-phosphate [Barnett 1973a, Barnett 1973b]; NaBH4 (partial inactivation in presence of NAD+. No inactivation in absence of NAD+) [Barnett 1973a]; 1,5-Anhydro-D-glucitol 6-phosphate [Barnett 1973b]; 2-Deoxy-D-glucitol 6-phosphate [Barnett 1973b, Maeda 1980]; 2-deoxy-D-glucose 6-phosphate [Barnett 1973b, Maeda 1980]; D-gluconate 6-phosphate [Barnett 1973b, Naccarato 1974]; D-mannitol 6-phosphate [Barnett 1973b]; D-fructose 6-phosphate [Naccarato 1974]; D-galactose 6-phosphate [Naccarato 1974]; D-mannose 6-phosphate [Naccarato 1974]; Li+ (14 mM, 50% inhibition in absence of NH4+. Only 10% inhibition in presence of 14 mM NH4+) [Naccarato 1974]; p-Substituted mercuribenzoate (1 mM, 93% inhibition in presence of 1 mM NADH) [Naccarato 1974]; pyridoxal 5'-phosphate [Naccarato 1974]; Trinitrobenzene sulphonate [Naccarato 1974]; Cd2+ [Maeda 1980]; Co2+ [Maeda 1980]; Cu2+ [Maeda 1980, Adhikari 1988]; Hg2+ [Maeda 1980, Adhikari 1988]; Zn2+ [Maeda 1980, Adhikari 1988]; Li+ [Adhikari 1988]
KM in Rattus norvegicus: 0.5 mM for glucose 6-phosphate [Barnett 1973b]; 0.26 mM for D-glucose 6-phosphate (with addition of 20 mM NH4Cl) [Maeda 1980]; 3.89 mM for D-glucose 6-phosphate [Maeda 1980]; 4.47 mM for D-glucose 6-phosphate [Adhikari 1988]
Specific activity in Rattus norvegicus: 0.26 µmol/min/mg [Maeda 1980]; 0.216 µmol/min/mg [Eisenberg jr. 1987]
Function in Rattus norvegicus: physiological function (isoform gammac negatively modulates alpha isoform activity, possibly by competing for NAD+, when the gammac isoform is preincubated with NAD+, prior to incubation with the alpha isoform, the decrease is quite pronounced with enzyme activity falling to about 63% at the end of 1 h and to about 40% at the end of 3 h) [Seelan 2009]
Source tissue in Rattus norvegicus: testis [Rasheed 1972, Barnett 1973a, Pittner 1974, Barnett 1973b, Maeda 1980, Eisenberg jr. 1987, Majumder 1997, Byun 1981]; mammary gland [Naccarato 1974, Majumder 1997, Byun 1981]; brain (fetal and adult) [Adhikari 1983]; brain (adult) [Adhikari 1988]; brain [Majumder 1997]; ganglion (dorsal root ganglia) [Di Daniel 2006]; amygdala [Seelan 2009]; brain (moderately high expression) [Seelan 2009]; brain cortex [Seelan 2009]; cerebellum [Seelan 2009]; heart (low expression) [Seelan 2009]; hippocampus [Seelan 2009]; intestine (isoform gammac predominates in intestine) [Seelan 2009]; kidney (moderately high expression) [Seelan 2009]; liver (moderately high expression) [Seelan 2009]; lung (moderately high expression) [Seelan 2009]; almost no expression in skeletal muscle [Seelan 2009]; pancreas [Seelan 2009]; spleen (low expression, isoform alpha predominates in spleen) [Seelan 2009]; testis (isoform alpha predominates in testis) [Seelan 2009]
Subunits in Rattus norvegicus: tetramer (2 * 35000 + 2 * 72000, SDS-PAGE) [Pittner 1974]; trimer (3 * 68000, SDS-PAGE) [Maeda 1980]; tetramer (4 * 68000, testis) [Majumder 1997]; trimer [Majumder 1997]; homotrimer (x-ray crystallography) [Seelan 2009]
Molecular weight in Rattus norvegicus: 215000 Da (gel filtration) [Barnett 1973a]; 35000 Da (2 * 35000 + 2 * 72000, SDS-PAGE) [Pittner 1974]; 72000 Da (2 * 35000 + 2 * 72000, SDS-PAGE) [Pittner 1974]; 290000 Da (mammary gland, gel filtration) [Naccarato 1974, Majumder 1997]; 68000 Da (3 * 68000, SDS-PAGE) [Maeda 1980]; 210000 Da (testis, gel filtration, PAGE, ultracentrifugal equilibrium sedimentation) [Maeda 1980, Majumder 1997]; 165000 Da (gel filtration) [Adhikari 1988, Majumder 1997]; 68000 Da (4 * 68000, testis) [Majumder 1997]; 16000 Da (gammac isoform, SDS-PAGE) [Seelan 2009]; 68000 Da (fully spliced alpha isoform, SDS-PAGE) [Seelan 2009]
pH optimum in Rattus norvegicus: 7.2 [Naccarato 1974]; 7.7 [Maeda 1980]; 7.5 [Adhikari 1988]; 7.2 (mammary gland) [Majumder 1997]; 7.5 (brain) [Majumder 1997]; 7.7 (testis) [Majumder 1997]
Thermal stability in Rattus norvegicus: the lower thermal stability of the fetal enzyme increases in presence of added NAD+, 0.8 mM, whereas the higher thermal stability of the adult brain enzyme declines when NAD+ is specifically removed from the enzyme [Adhikari 1983]
Stability in Rattus norvegicus: optimal concentration of dithiothreitol for stability is 0.5 mM [Pittner 1974]; rapid loss of activity on freezing and thawing [Maeda 1980]; the lower thermal stability of the fetal brain enzyme increases in presence of added NAD+, 0.8 mM, whereas the higher thermal stability of the adult brain enzyme declines when NAD+ is specifically removed from the enzyme [Adhikari 1983]
Storage in Rattus norvegicus: -20°C, partially purified enzyme is stable for several months [Maeda 1980]
Cloning in Rattus norvegicus: isoform gammac is expressed in Escherichia coli Rosetta (DE3) pLysS cells [Seelan 2009]
Purification in Rattus norvegicus: affinity chromatography [Pittner 1974]; partial [Adhikari 1988]; ammonium sulfate saturation, phenyl-Sepharose column chromatography, and Q-Sepharose column chromatography [Seelan 2009]
Application in Rattus norvegicus: medicine (the common inositol-reversible effects of mood stabilizers lithium, valproate and carbamazepine on neurons are independent of enzyme and of sodium-dependent myo-inositol transporters) [Di Daniel 2006]
Names used in Rattus norvegicus: IP synthase [Seelan 2009]; myo-inositol-3-phosphate synthase [Seelan 2009]

Protein in Homo sapiens: studied in [Migaud 1995, Adhikari 1988, Majumder 1997, Ju 2004a, Ju 2004b, Galit 2007]; gene ISYNA1 [Seelan 2004]; ISYNA1 (Q9NPH2) [Chhetri 2012, Azam 2014]
Reaction and mechanism in Homo sapiens: D-glucose 6-phosphate = 1D-myo-inositol 3-phosphate (catalytic reaction mechanism) [Ju 2004b]
Natural substrates and products in Homo sapiens: D-Glucose 6-phosphate -> ? (first step in de novo biosynthesis of myo-inositol) [Migaud 1995]; D-Glucose 6-phosphate -> ? (the enzyme catalyzes the first committed step in the production of all inositol containing compounds, including phospholipids) [Majumder 1997]; D-glucose 6-phosphate -> 1D-myo-inositol 3-phosphate (rate-limiting step for de novo inositol biosynthesis) [Ju 2004a]; D-Glucose 6-phosphate -> L-myo-Inositol 1-phosphate [Seelan 2004, Azam 2014]; D-glucose 6-phosphate -> 1D-myo-inositol 3-phosphate (the enzyme is involved in phospholipid biosynthesis and is the key enzyme in regulation of the pathway catalyzing the rate limiting step, overview) [Ju 2004b]; inositol phosphates are involved in several signal transduction pathways [Ju 2004b]
Substrates and products in Homo sapiens: D-Glucose 6-phosphate -> L-myo-Inositol 1-phosphate [Migaud 1995, Adhikari 1988, Majumder 1997]; D-glucose 6-phosphate -> 1D-myo-inositol 3-phosphate [Ju 2004a, Galit 2007]; D-glucose 6-phosphate -> 1D-myo-inositol 3-phosphate (reaction includes 3 partial reactions with enzyme-bound intermediates, dependent on NAD+) [Ju 2004b]; 2-deoxy-D-glucose 6-phosphate -> 5-deoxy-L-myo-inositol 1-phosphate [Chhetri 2012]
Cofactors in Homo sapiens: NAD+ (cofactor) [Adhikari 1988]; NAD+ [Ju 2004a, Seelan 2004, Chhetri 2012]; NAD+ (dependent on) [Ju 2004b]
Metals and ions in Homo sapiens: K+ (5 mM KCl stimulates 25-35%) [Adhikari 1988]; Na+ [Adhikari 1988]; Ca2+ (10 mM, 2fold stimulation) [Ju 2004a]; K+ (10 mM, 5fold stimulation) [Ju 2004a]; Mg2+ (1-10 mM, 2-3fold stimulation) [Ju 2004a]; Mn2+ (1-10 mM, 2-3fold stimulation) [Ju 2004a]; Na+ (10 mM, 2fold stimulation) [Ju 2004a]; NH4+ (strong activation) [Ju 2004b, Chhetri 2012]; Ca2+ (moderate activation) [Chhetri 2012]; Cu2+ (inhibition) [Chhetri 2012]; Hg2+ (inhibition) [Chhetri 2012]; K+ (moderate activation) [Chhetri 2012]; Zn2+ (inhibition) [Chhetri 2012]
Activators (+) in Homo sapiens: NH4+ (stimulates) [Adhikari 1988]; NH4+ (between 2.5fold and 3fold stimulation in presence of 12 mM NH4Cl) [Adhikari 1988]; NH4+ (5 mM, 5fold increase in activity) [Ju 2004a]
Inhibitors (-) in Homo sapiens: myo-2-Inosose 1-phosphate (competitive) [Migaud 1995]; Hg2+ [Adhikari 1988]; Zn2+ [Adhikari 1988]; Valproate (slight inhibition) [Ju 2004a]; Zn2+ (1 mM, 5fold decrease in activity) [Ju 2004a]; lithium [Ju 2004b]; Valproate (noncompetitive, specific, only in vivo, e.g. in brain post mortem, no inhibition of the purified rcombinant enzyme in vitro) [Ju 2004b]; valnoctamide (valproate derivative with anticonvulsant effect. Drastic inhibition of enzyme at 1 mM in crude brain homogenate, competitive) [Galit 2007]; valrocemide (valproate derivative with anticonvulsant effect. Drastic inhibition of enzyme at 1 mM in crude brain homogenate) [Galit 2007]; (1R,2R)-4-methylcyclohex-4-ene-1,2-dicarboxylic acid (ZINC04728953) [Azam 2014]; (1R,2S,3S,6R)-3,4-dimethyl-6-(2-methylprop-1-en-1-yl)cyclohex-4-ene-1,2-dicarboxylic acid (ZINC04023366) [Azam 2014]; (1R,6S)-bicyclo[4.1.0]heptane-7,7-dicarboxylic acid (ZINC03852384) [Azam 2014]; (2R)-2-benzylbutanedioic acid (ZINC00291743) [Azam 2014]; (2R)-2-pentylbutanedioic acid (ZINC03033114) [Azam 2014]; (2R,5R)-2-ethenyl-5,6-dihydroxy-2,6-dimethylheptanoic acid (ZINC35464863) [Azam 2014]; (2R,5R)-2-methyl-5-(propan-2-yl)hexanedioic acid (ZINC39738114) [Azam 2014]; (2R,5S)-2-ethenyl-5,6-dihydroxy-2,6-dimethylheptanoic acid (ZINC35464866) [Azam 2014]; (2S)-2,3-diphenylpropanoic acid (ZINC00164149) [Azam 2014]; (2S)-2-(prop-2-yn-1-yl)heptanoic acid [Azam 2014]; (2S)-2-[(5R)-2,5,6-trimethylcyclohepta-1,6-dien-1-yl]pentanedioic acid (ZINC72320447) [Azam 2014]; (2S)-2-[4-(2-methylpropyl)phenyl]propanoic acid (ZINC38141759) [Azam 2014]; (2S,5R)-2-methyl-5-(propan-2-yl)hexanedioic acid (ZINC39738116) [Azam 2014]; (2S,5S)-2-ethenyl-5,6-dihydroxy-2,6-dimethylheptanoic acid (ZINC35464860) [Azam 2014]; (2S,5S)-2-methyl-5-(propan-2-yl)hexanedioic acid (ZINC39738117) [Azam 2014]; (3S)-3-(furan-2-yl)-6-methylheptanoic acid (ZINC02120167) [Azam 2014]; (4S)-4-acetylheptanoic acid (ZINC02470134) [Azam 2014]; 2,2,5,7-tetramethyl-1-oxo-2,3-dihydro-1H-indene-4-carboxylic acid (ZINC00137063) [Azam 2014]; 2,4-dihydroxy-6-methylbenzoic acid (ZINC00901157) [Azam 2014]; 2-(2-methyl-1H-pyrrol-1-yl)-4,5,6,7-tetrahydro-1-benzothiophene-3-carboxylic acid (ZINC03844222) [Azam 2014]; 2-benzyl-2-hydroxy-3-phenylpropanoic acid (ZINC03844661) [Azam 2014]; 2-benzyl-2-methylbutanedioic acid (ZINC03844125) [Azam 2014]; 5-methyl-4-phenyl-2-(1H-pyrrol-1-yl)thiophene-3-carboxylic acid (ZINC03844214) [Azam 2014]; methyl[(4-methylphenyl)methyl]propanedioic acid (ZINC03848645) [Azam 2014]
Inhibitors (-) in Homo sapiens: N-[4-[(dihydroxyamino)sulfanyl]phenyl]-2-propylpentanamide [Azam 2014]
Ki in Homo sapiens: 0.21 mM for Valproate (brain, post mortem) [Ju 2004b]; 0.18 mM for valnoctamide (pH 7.6, 37°C) [Galit 2007]
KM in Homo sapiens: 1.2 mM for D-glucose 6-phosphate [Migaud 1995]; 4.4 mM for D-glucose 6-phosphate [Adhikari 1988]; 0.008 mM for NAD+ [Ju 2004a]; 0.57 mM for glucose 6-phosphate [Ju 2004a]; 0.8 mM for D-glucose 6-phosphate (pH 7.6, 37°C) [Galit 2007]; 3.4 mM for D-glucose 6-phosphate (presence of 0.6 mM valnoctamide, pH 7.6, 37°C) [Galit 2007]; 1.15 mM for 2-deoxy-D-glucose 6-phosphate (pH 7, 37°C, Vmax: 280 nM) [Chhetri 2012]
Source tissue in Homo sapiens: brain [Migaud 1995, Galit 2007]; brain (fetal) [Adhikari 1988, Majumder 1997]; HeLa cell [Seelan 2004]; liver (fetal liver) [Chhetri 2012]
Variants in Homo sapiens: the human enzyme can functionally complement the enzyme-deficient Saccharomyces cerevisiae ino1 mutant strain [Ju 2004b]
Molecular weight in Homo sapiens: 165000 Da (gel filtration) [Adhikari 1988, Majumder 1997]; 170000 Da (amino acid sequence) [Chhetri 2012]
pH optimum in Homo sapiens: 7.5 [Adhikari 1988, Majumder 1997]; 8 (at 37°C) [Ju 2004a]
pH range in Homo sapiens: 7-7.5 (optimal activity) [Chhetri 2012]
Temperature optimum in Homo sapiens: 37 °C [Ju 2004a]; 40 °C [Chhetri 2012]
Thermal stability in Homo sapiens: 45 °C (20 min, stable up to) [Ju 2004a]; 60 °C (20 min, approximately 60% loss of activity) [Ju 2004a]
Storage in Homo sapiens: -20°C, BioGel A purified fractions (final purification fraction), 5-7 days [Chhetri 2012]
Cloning in Homo sapiens: expression in Escherichia coli [Ju 2004a]; gene ISYNA1 is upregulated by E2F1 acting on the minimal promoter, which can be suppressed by retinoblastoma protein, E2F1 functional binding motif determination at -117 overlapping an Sp1 motif, upregulation probably by interaction with several other low-affinity E2F1 binding motifs [Seelan 2004]; gene INO1, DNA sequence analysis, expression in Saccharomyces cerevisiae [Ju 2004b]
Purification in Homo sapiens: partial [Adhikari 1988]; recombinant enzyme [Ju 2004a]; enzyme is purified 51fold using ammonium sulfate fractionation followed by successive chromatography through DEAE cellulose and BioGel A columns [Chhetri 2012]
Application in Homo sapiens: pharmacology (the enzyme is a target for mood stabilizing drugs, and anti-bipolar drugs) [Ju 2004b]; medicine (anticonvulsants valnoctamide and valrocemide drastically reduce enzyme activity in crude brain homogenate) [Galit 2007]
Names used in Homo sapiens: MIP synthase [Ju 2004a, Ju 2004b, Azam 2014]; IP synthase [Seelan 2004]; myo-inositol 1-phosphate synthase [Seelan 2004]; 1D-myo-inositol 3-phosphate synthase [Ju 2004b]; L-myo-Inositol-1-phosphate synthase [Chhetri 2012]; Myo-inositol-1-phosphate synthase [Azam 2014]

References:
[Rasheed 1972] Rasheed, A.; Corina, D.L.; Barnett, J.E.G. Partial reactions of D-glucose 6-phosphate-1L-myoinositol 1-phosphate cyclase from rat testis (1972), Biochem. J., 126, 15P.
[Barnett 1973a] Barnett, J.E.G.; Rasheed, A.; Corina, D.L. Partial reactions of D-glucose 6-phosphate-1L-myoinositol 1-phosphate cyclase (1973), Biochem. J., 131, 21-30.
[Pittner 1974] Pittner, F.; Fried, W.; Hoffman-Ostenhof, O. Studies on the biosynthesis of cyclitols, XXX. Purification of myo-inositol-1-phosphate synthase of rat testes to homogeneity by affinity chromatography on NAD-Sepharose (1974), Hoppe-Seyler's Z. Physiol. Chem., 355, 222-224.
[Barnett 1973b] Barnett, J.E.G.; Rasheed, A.; Corina, D.L. Inhibitors of inositol cyclase (D-glucose 6-phosphate-1L-myoinositol 1-phosphate cycloaldolase) from rat testis (1973), Biochem. Soc. Trans., 1, 1267-1269.
[Naccarato 1974] Naccarato, W.F.; Ray, R.E.; Wells, W.W. Biosynthesis of myo-inositol in rat mammary gland. Isolation and properties of the enzymes (1974), Arch. Biochem. Biophys., 164, 194-201.
[Maeda 1980] Maeda, T.; Eisenberg jr., F. Purification, structure, and catalytic properties of L-myo-inositol-1-phosphate synthase from rat testis (1980), J. Biol. Chem., 255, 8458-8464.
[Adhikari 1983] Adhikari, J.; Majumder, A.L. Differences in the thermal stability of the fetal and adult brain myo-inositol-1-phosphate synthase (1983), FEBS Lett., 163, 46-49.
[Eisenberg jr. 1987] Eisenberg jr., F.; Parthasarathy, R. Measurement of biosynthesis of myo-inositol from glucose 6-phosphate (1987), Methods Enzymol., 141, 127-143.
[Migaud 1995] Migaud, M.E.; Frost, J.W. Inhibition of myo-inositol-1-phosphate synthase by a reaction coordinate intermediate (1995), J. Am. Chem. Soc., 117, 5154-5155.
[Adhikari 1988] Adhikari, J.; Majumder, A.L. L-Myo-inositol-1-phosphate synthase from mammalian brain: partial purification and characterisation of the fetal and adult enzyme (1988), Indian J. Biochem. Biophys., 25, 408-412.
[RayChaudhuri 1997] RayChaudhuri, A.; Hait, N.C.; das Gupta, S.; Bhaduri, T.J.; Deb, R.; Majumder, A.L. L-myo-Inositol 1-phosphate synthase from plant sources (1997), Plant Physiol., 115, 727-736.
[Majumder 1997] Majumder, A.L.; Johnson, M.D.; Henry, S.A. 1L-myo-Inositol-1-phosphate synthase (1997), Biochim. Biophys. Acta, 1348, 245-256.
[Byun 1981] Byun, S.M.; Jenness, R. Stereospecificity of L-myo-inositol-1-phosphate synthase for nicotinamide adenine dinucleotide (1981), Biochemistry, 20, 5174-5177.
[Pittner 1979] Pittner, F.; Hoffmann-Ostenhof, O. Preparation of homogeneous crystals of myo-inositol 1-phosphate synthase from rat testicles - further data on the chemical and catalytic properties of the enzyme (studies on the biosynthesis cyclitols, XXXIX) (1979), Mol. Cell. Biochem., 28, 23-26.
[Ju 2004a] Ju, S.; Shaltiel, G.; Shamir, A.; Agam, G.; Greenberg, M.L. Human 1D-myo-inositol 3-phosphate synthase is functional in yeast (2004), J. Biol. Chem., 279, 21759-21765.
[Majee 2004] Majee, M.; Maitra, S.; Ghosh Dastidar, K.; Pattnaik, S.; Chatterjee, A.; Hait, N.C.; Das, K.P.; Majumder, A.L. A novel salt-tolerant L-myo-inositol 1-phosphate synthase from Porteresia coarctata (Roxb.)Tateoka, a halophytic wild rice Molecular cloning, bacterial overexpression, characterization and functional introgression into tobacco conferring salt-tolerance phenotype (2004), J. Biol. Chem., 279, 28539-28552.
[Seelan 2004] Seelan, R.S.; Parthasarathy, L.K.; Parthasarathy, R.N. E2F1 regulation of the human myo-inositol 1-phosphate synthase (ISYNA1) gene promoter (2004), Arch. Biochem. Biophys., 431, 95-106.
[Ju 2004b] Ju, S.; Greenberg, M.L. 1D-myo-inositol 3-phosphate synthase: conservation, regulation, and putative target of mood stabilizers (2004), Clin. Neurosci. Res., 4, 181-187.
[Di Daniel 2006] Di Daniel, E.; Cheng, L.; Maycox, P.R.; Mudge, A.W. The common inositol-reversible effect of mood stabilizers on neurons does not involve GSK3 inhibition, myo-inositol-1-phosphate synthase or the sodium-dependent myo-inositol transporters (2006), Mol. Cell. Neurosci., 32, 27-36.
[Galit 2007] Galit, S.; Shirley, M.; Ora, K.; Belmaker, R.H.; Galila, A. Effects of valproate derivatives on human brain myo-inositol-1-phosphate (MIP) synthase activity and amphetamine-induced rearing (2007), Pharmacol. Rep., 59, 402-407.
[Ghosh Dastidar 2006] Ghosh Dastidar, K.; Maitra, S.; Goswami, L.; Roy, D.; Das, K.P.; Majumder, A.L. An insight into the molecular basis of salt tolerance of L-myo-inositol 1-P synthase (PcINO1) from Porteresia coarctata (Roxb.) Tateoka, a halophytic wild rice (2006), Plant Physiol., 140, 1279-1296.
[Kuwano 2009] Kuwano, M.; Mimura, T.; Takaiwa, F.; Yoshida, K.T. Generation of stable low phytic acid transgenic rice through antisense repression of the 1D-myo-inositol 3-phosphate synthase gene (RINO1) using the 18-kDa oleosin promoter (2009), Plant Biotechnol. J., 7, 96-105.
[Abid 2009] Abid, G.; Silue, S.; Muhovski, Y.; Jacquemin, J.M.; Toussaint, A.; Baudoin, J.P. Role of myo-inositol phosphate synthase and sucrose synthase genes in plant seed development (2009), Gene, 439, 1-10.
[Seelan 2009] Seelan, R.S.; Lakshmanan, J.; Casanova, M.F.; Parthasarathy, R.N. Identification of myo-inositol-3-phosphate synthase isoforms: characterization, expression, and putative role of a 16-kDa gammac isoform (2009), J. Biol. Chem., 284, 9443-9457.
[Ray 2010] Ray, S.; Patra, B.; Das-Chatterjee, A.; Ganguli, A.; Majumder, A.L. Identification and organization of chloroplastic and cytosolic L-myo-inositol 1-phosphate synthase coding gene(s) in Oryza sativa: comparison with the wild halophytic rice, Porteresia coarctata (2010), Planta, 231, 1211-1227.
[Chhetri 2012] Chhetri, D.R.; Gupta, S.; Mukherjee, A.K.; Adhikari, J. L-myo-inositol-1-phosphate synthase expressed in developing organ: isolation and characterisation of the enzyme from human fetal liver (2012), Appl. Biochem. Biotechnol., 167, 2269-2282.
[Khurana 2012] Khurana, N.; Chauhan, H.; Khurana, P. Expression analysis of a heat-inducible, myo-inositol-1-phosphate synthase (MIPS) gene from wheat and the alternatively spliced variants of rice and Arabidopsis (2012), Plant Cell Rep., 31, 237-251.
[Ali 2013] Ali, N.; Paul, S.; Gayen, D.; Sarkar, S.N.; Datta, S.K.; Datta, K. RNAi mediated down regulation of myo-inositol-3-phosphate synthase to generate low phytate rice (2013), Rice (N.Y.), 6, 12.
[Azam 2014] Azam, S.S.; Sarfaraz, S.; Abro, A. Comparative modeling and virtual screening for the identification of novel inhibitors for myo-inositol-1-phosphate synthase (2014), Mol. Biol. Rep., 41, 5039-5052 .
[Kusuda 2015] Kusuda, H.; Koga, W.; Kusano, M.; Oikawa, A.; Saito, K.; Hirai, M.Y.; Yoshida, K.T. Ectopic expression of myo-inositol 3-phosphate synthase induces a wide range of metabolic changes and confers salt tolerance in rice (2015), Plant Sci., 232, 49-56 .
[Basak 2017] Basak, P.; Maitra-Majee, S.; Das, J.K.; Mukherjee, A.; Ghosh Dastidar, S.; Pal Choudhury, P.; Lahiri Majumder, A. An evolutionary analysis identifies a conserved pentapeptide stretch containing the two essential lysine residues for rice L-myo-inositol 1-phosphate synthase catalytic activity (2017), PLoS ONE, 12, e0185351 .